Reactions of EC class 3.6.3 outside named pathways (BKMS-react)

-  (EC 3.6.3.M9): GSH/in + ATP + H2O = GSH/out + ADP + phosphate
   note: natural substrates
   ids: MetaCyc RXN0-11,RXN0-21; BRENDA BS141495
- steroid-transporting ATPase (EC 3.6.3.45): ATP + H2O + steroid/in = ADP + phosphate + steroid/out
   note: natural substrates, generic
   ids: BRENDA BR29544